ATP + dGMP = ADP + dGDP ( Purine nucleotides and Nucleosides metabolism )

Organism: Homo sapiens
Source: INOH (Pathway Commons 12) MI0030908

Steps:

Step 1: Phosphorylation
Reaction: ATP + dGMP <=> dGDP + ADP
Location: cell
Catalyst: GUK1
Where:
  dGMP = 2'-deoxyguanosine 5'-monophosphate
Follows, from another pathway: ATP + dGDP = ADP + dGTP ( Purine nucleotides and Nucleosides metabolism )

Members (1): GUK1